target of EGR1 protein 1
KEGG ortholog K13202
Symbol: TOE1

Diseases
- Pontocerebellar hypoplasia (H00897)

Functional classification
- KEGG Orthology (KO) > Brite Hierarchies > Protein families: genetic information processing > Spliceosome
- Spliceosome > Other splicing related proteins > Spliceosome associated proteins (SAPs) > RNA binding proteins (RBPs)

Genes in model organisms
- Homo sapiens (human): TOE1
- Mus musculus (house mouse): Toe1
- Caenorhabditis elegans (nematode): parn-2
- Rattus norvegicus (rat): Toe1
- Danio rerio (zebrafish): toe1

References
- De Belle I et al. In vivo cloning and characterization of a new growth suppressor protein TOE1 as a direct target gene of Egr1. J Biol Chem 278:14306-12 (2003) doi:10.1074/jbc.M210502200
